systemic inflammation leading to hepatic steatosis
Key event 486, AOP-Wiki

Level of organisation: Organ
Component: process inflammatory response (GO:0006954), action occurrence
Downstream events: Activation, AKT2

Part of:
- AKT2 activation leading to hepatic steatosis (AOP 62, as molecular initiating event)

How it works:
Systemic inflammation causes release of inflammatory mediators into the circulation that have autocrine and paracrine effects.